Reaction: D-proline (MNXM162989) + L-glutamine (MNXM37) = linatine (MNXM727327)
Not balanced or not checked.
Compounds:
- D-proline (MNXM162989; chebi:57726), C5H9NO2, charge 0, SMILES O=C([O-])[C@H]1CCC[NH2+]1
- L-glutamine (MNXM37; chebi:58359), C5H10N2O3, charge 0, SMILES NC(=O)CC[C@H]([NH3+])C(=O)[O-]
- linatine (MNXM727327; chebi:28004), C10H17N3O5, charge 0, SMILES N[C@@H](CCC(=O)NN1CCC[C@@H]1C(=O)O)C(=O)O

The same reaction in each source database:
- KEGG: D-Proline + L-Glutamine <=> Linatine
- ModelSEED: L-Glutamine + D-Proline = 3 H+ + Linatine

Names: R02895

Source identifiers: KEGG R02895, ModelSEED rxn02072
MetaNetX MNXR107808
